# Ioxilan (JAN/USP/INN)
KEGG drug D02161
Also called: Oxilan-300 (TN)

## Properties
* Formula: C18H24I3N3O8
* Exact mass: 790.8698
* Mol weight: 791.11

## Efficacy
* Diagnostic aid (contrast medium)

## Interactions
* Drug interaction

## Classification
* Anatomical Therapeutic Chemical (ATC) classification > V VARIOUS > V08 CONTRAST MEDIA > V08A X-RAY CONTRAST MEDIA, IODINATED > V08AB Watersoluble, nephrotropic, low osmolar X-ray contrast media > V08AB12 Ioxilan

## Comment
* ATC code: V08AB12

## Cross-references
* CAS: 107793-72-6
* PubChem: 7849222
* LigandBox: D02161
* NIKKAJI: J518.532G
